MNXR169469: reaction in the MetaNetX namespace

Reaction: reduced [NADPH--hemoprotein reductase] (MNXM1090405) + cholesterol (MNXM726122) + O2 (MNXM735438) = oxidized [NADPH--hemoprotein reductase] (MNXM1090406) + 26-hydroxycholesterol (MNXM1363871) + H2O (WATER)
Not balanced or not checked.
Compounds:
- reduced [NADPH--hemoprotein reductase] (MNXM1090405; rheaG:11964)
- cholesterol (MNXM726122; chebi:16113), C27H46O, charge 0, SMILES CC(C)CCC[C@@H](C)[C@H]1CC[C@H]2[C@@H]3CC=C4C[C@@H](O)CC[C@]4(C)[C@H]3CC[C@]12C
- O2 (MNXM735438; chebi:15379), O2, charge 0, SMILES O=O
- oxidized [NADPH--hemoprotein reductase] (MNXM1090406; rheaG:11965)
- 26-hydroxycholesterol (MNXM1363871; chebi:17703), C27H46O2, charge 0, SMILES CC(CO)CCC[C@@H](C)[C@H]1CC[C@H]2[C@@H]3CC=C4C[C@@H](O)CC[C@]4(C)[C@H]3CC[C@]12C
- H2O (WATER; mnx:WATER), H2O, charge 0, SMILES [H]O[H]

The same reaction in each source database:
- Rhea 50264: cholesterol + reduced [NADPH--hemoprotein reductase] + O2 = 26-hydroxycholesterol + oxidized [NADPH--hemoprotein reductase] + H2O + H(+)
